A compound

Properties:
* Formula: C10H12N2O
* Exact mass: 176.0950
* Mol weight: 176.21

Reactions:
* Tryptamine + Oxygen + NADPH <=> this compound + H2O + NADP+ (R08604, EC 1.14.13.-)
* this compound <=> Indole-3-acetaldehyde oxime (R08605, EC 2.5.1.-)

Pathways:
* Tryptophan metabolism (map00380)
* Metabolic pathways (map01100)

Name of this compound: N-Hydroxyl-tryptamine
KEGG compound C17203

Cross-references:
* PubChem: 96023612
* KNApSAcK: C00007418
* NIKKAJI: J281.875B
